YebK regulon
Escherichia coli K-12 MG1655, RegulonDB 14.5

YebK is a transcriptional regulator implicated in the adaptation to the transition from rich medium to cellobiose minimal medium, reducing the length of the lag phase. Expression of YebK is higher in cellobiose minimal medium than in glucose minimal medium. DNA binding of YebK is reversed by 2-keto-3-deoxygluconate-6-phosphate (KDPG).

Encoded by: yebK
Also called: YebK
Active forms: YebK
Inactive forms: YebK-2-dehydro-3-deoxy-D-gluconate 6-phosphate
Effectors that inactivate it: 2-dehydro-3-deoxy-D-gluconate 6-phosphate
Regulator type: transcription factor
Targets: 1 genes (0 activated, 1 repressed, 0 both)
Site symmetry: inverted-repeat

Regulated transcription units and genes:
- yebK: yebK, DNA-binding transcriptional repressor YebK
    repressor; strong evidence (inferred from biological aspect from ancestor; binding of purified proteins; gene expression analysis). PMID 26121029
